# PLSCR3 (phospholipid scramblase 3)

Organism: Homo sapiens
Source: PhosphoSitePlus regulatory sites

Modified sites with a known effect (1):
- T21 phosphorylation: PPPPYPVtPGYPEPA | process: apoptosis, induced | PMID 16267027

Protein type: Membrane protein, integral
UniProt: Q9NRY6
